Organism: Coxiella burnetii (strain Dugway 5J108-111)

Sub-pathway: S-adenosyl-L-methionine from L-methionine
Step 1 of 1: S-adenosylmethionine synthase, gene metK (CBUD_2131), UniProt A9KD87, EC 2.5.1.6
  L-methionine + ATP + H2O = S-adenosyl-L-methionine + phosphate + diphosphate [RHEA:21080]
  Cofactors: Mg(2+), K(+)
  Location: Cytoplasm
  Function: Catalyzes the formation of S-adenosylmethionine (AdoMet) from methionine and ATP. The overall synthetic reaction is composed of two sequential steps, AdoMet formation and the subsequent tripolyphosphate hydrolysis which occurs prior to release of AdoMet from the enzyme.
  Evidence for the pathway: by sequence model

Pathway: S-adenosyl-L-methionine biosynthesis (amino-acid biosynthesis) in Coxiella burnetii (strain Dugway 5J108-111).
